8 reactions in ModelSEED biochemistry, ordered through shared intermediates.

1. rxn00024 | 1,2-Benzenediol:oxygen oxidoreductase | O2 + 2 L-Tyrosine => 2 L-Dopa | EC 1.10.3.1
2. rxn01496 | 3,4-Dihydroxy-L-phenylalanine:2-oxoglutarate aminotransferase | 2-Oxoglutarate + L-Dopa <=> L-Glutamate + 3-(3,4-Dihydroxyphenyl)pyruvate | EC 2.6.1.49; dG'0 -1.6 +/- 0.5 kcal/mol (eQuilibrator)
3. rxn25957 | RXN-9979.c | H+ + 3-(3,4-Dihydroxyphenyl)pyruvate => CO2 + Protocatechuatealdehyde
4. rxn02858 | 3,4-Dihydroxyphenylacetaldehyde hydro-lyase (adding dopamine) | Dopamine + Protocatechuatealdehyde => H2O + (S)-Norlaudanosoline | EC 4.2.1.78
5. rxn25958 | RXN-9981.c | 3 S-Adenosyl-L-methionine + (S)-Norlaudanosoline <=> 3 S-Adenosyl-homocysteine + 3 H+ + (+)-Reticuline
6. rxn00529 | L-tyrosine carboxy-lyase (tyramine-forming) | H+ + L-Tyrosine => CO2 + Tyramine | EC 4.1.1.25, 4.1.1.28
7. rxn25956 | RXN-9978.c | Tyramine => Dopamine
8. rxn24119 | L-tyrosine monooxygenase | O2 + L-Tyrosine => L-Dopa

Name of this MetaCyc pathway: (S)-reticuline biosynthesis II
Classes: (S)-reticuline biosynthesis; Isoquinoline and Benzylisoquinoline Alkaloid Biosynthesis; Alkaloid Biosynthesis; Nitrogen-Containing Secondary Compound Biosynthesis; Secondary Metabolite Biosynthesis